Compound: Jervine
KEGG compound C10811

Properties:
Formula: C27H39NO3
Exact mass: 425.2930
Mol weight: 425.60

Pathways:
Biosynthesis of alkaloids derived from terpenoid and polyketide (map01066)

Classification:
Phytochemical compounds > Alkaloids > Alkaloids derived by amination reactions > Steroid alkaloids
Natural toxins > Phytotoxins > Alkaloids > Steroid alkaloids

Cross-references:
CAS: 469-59-0
PubChem: 12994
ChEBI: 6088
KNApSAcK: C00002253
J-GLOBAL: J5.926I
